MNXR207203: reaction in the MetaNetX namespace

Reaction: L-citrulline [side 1] + Na(+) [side 2] + L-isoleucine [side 2] = L-citrulline [side 2] + Na(+) [side 1] + L-isoleucine [side 1]
Mass and charge balanced. Transport between compartments.

The same reaction in each source database:
- VMH r1991: Sodium [extracellular] + L-citrulline [cytosol] + L-isoleucine [extracellular] => Sodium [cytosol] + L-isoleucine [cytosol] + L-citrulline [extracellular]
